capzb (ZFIN:ZDB-GENE-030131-7023)
GO-CAM causal activity model. Organism: Danio rerio.

Annotated activities:
- capzb acts causally upstream of or within neural crest cell differentiation [mutant phenotype: PMID 26758871]
- capzb acts causally upstream of or within neural crest cell migration [mutant phenotype: PMID 26758871]
- capzb acts causally upstream of or within muscle cell development [mutant phenotype: PMID 26758871]